One subsystem of Bordbar2011_TissueSpecific-Hepatocyte_MetabolicNetwork (BioModels MODEL1111070001), a genome-scale metabolic model of Homo sapiens: 3 reactions and 5 genes.

reaction | equation | compartment | EC | gene rule | PMID
enoyl-CoA hydratase, mitochondrial | 2-Methylprop-2-enoyl-CoA + H2O <-> (S)-3-Hydroxyisobutyryl-CoA | mitochondrion | 4.2.1.17, 4.2.1.74 | - | -
3-hydroxyisobutyryl-CoA hydrolase, mitochondrial | H2O + (S)-3-Hydroxyisobutyryl-CoA -> (S)-3-hydroxyisobutyrate + CoA + H+ | mitochondrion | - | NM_198047.1 or NM_014362.2 | -
glutamate decarboxylase | L-Glutamate + H+ -> 4-Aminobutanoate + CO2 | cytoplasm | 4.1.1.15 | NM_000817.2 or NM_013445.3 or NM_000818.1 | -

Subsystem: Valine degradation